MNXR97388: Dihydroceramide desaturase

Reaction: FADH2 (MNXM1105762) + N-acylsphingosine (MNXM726199) = FAD (MNXM1364149) + Dihydroceramide (MNXM738869)
Not balanced or not checked.

The same reaction in each source database:
- BiGG DHCRD2_cho (Dihydroceramide desaturase): Flavin adenine dinucleotide reduced + N-acylsphingosine = Flavin adenine dinucleotide oxidized + Dihydroceramide
